alpha-L-Fucoside (cpd12116) in ModelSEED biochemistry

formula C6H11O5R, charge 0, mass 164.0; SMILES *O[C@@H]1O[C@@H](C)[C@@H](O)[C@@H](O)[C@@H]1O

KEGG C02475; MetaCyc AN-ALPHA-L-FUCOSIDE

Consumed in:
- H2O + alpha-L-Fucoside <=> Alcohol + L-Fucose (rxn06328, EC 3.2.1.51)
- H2O + alpha-L-Fucoside <=> L-Fucose + Alcohols (rxn19147, EC 3.2.1.51)